PCTMN (cpd31899) in ModelSEED biochemistry

formula C12H11NO10PS, charge -3, mass 393.261; SMILES O=C([O-])c1cc(C(=O)[S-])c[n+]([C@@H]2O[C@H](COP(=O)([O-])[O-])[C@@H](O)[C@H]2O)c1; InChIKey ALIWKEBIEDUSIU-ZYUZMQFOSA-K

Synonyms: 5-carbothioato-1-(5-O-phosphonato-beta-D-ribofuranosyl)pyridin-1-ium-3-carboxylate; pyridin-1-ium; pyridin-1-ium-3-carboxylate-5-thiocarboxylate mononucleotide; pyridinium-3-carboxylate-5-thiocarboxylate mononucleotide; pyridinium-3-thiocarboxylate-5-carboxylate mononucleotide

MetaCyc CPD-20513; ChEBI 138330

Formed in:
- PPi + 1-(5-O-phospho-beta-D-ribofuranosyl)-5-(sulfanylcarbonyl)pyridin-1-ium-3-carbonyl adenylate => ATP + H+ + PCTMN (rxn41017)
- ATP + L-Cysteine-Desulfurases + P2CMN <=> PPi + AMP + 2 H+ + Thyroglobulin-aminoacrylates + PCTMN (rxn42969, EC 4.4.1.37)
- CPD-20511 <=> 2 H+ + Thyroglobulin-aminoacrylates + PCTMN (rxn44676)
- [LarE protein]-S-[5-carboxy-1-(5-O-phosphono-beta-D-ribofuranosyl)pyridinium-3-carbonyl]-L-cysteine <=> H+ + PCTMN + [LarE protein]-dehydroalanine (rxn53761)
- ATP + P2CMN + [LarE protein]-L-cysteine <=> PPi + AMP + H+ + PCTMN + [LarE protein]-dehydroalanine (rxn53765)
Consumed in:
- ATP + L-Cysteine-Desulfurases + PCTMN <=> PPi + AMP + 2 H+ + Thyroglobulin-aminoacrylates + P2TMN (rxn47946)
- ATP + PCTMN + [LarE protein]-L-cysteine <=> PPi + AMP + H+ + P2TMN + [LarE protein]-dehydroalanine (rxn53784)